Ketoprofen
Oryctolagus cuniculus, Comparative Toxicogenomics Database, MeSH D007660

Ketoprofen results in decreased activity of protein:
- DHRS11 (PMID 30926317)
